Relations of Homo sapiens MIR548M in Comparative Toxicogenomics Database, through Pathway Commons

MIR548M is affected by 17beta-estradiol [PMID 30328349]; decabromodiphenyl ether [PMID 34166751]; progesterone [PMID 30328349].